zolantidine
Rattus norvegicus, Comparative Toxicogenomics Database, MeSH C055302

Interactions in context:
- zolantidine binds to and results in decreased activity of HRH2 protein (PMID 11640976)
- [zolantidine binds to and results in decreased activity of HRH2 protein] which results in decreased susceptibility to thioperamide (PMID 11640976)
